Candidate Homo sapiens genes, from OCR of the figure and alias matching: BMP10, BMP8A, GDF7, FMOD, BGN, GDF6, BMP15, GDF2, BMP8B, BMP6, BMP1, GDF1, BMP3, GDF5, BMP4, GDF3, BMP7, BMP5, BMP2

Caption: Proposed model showing the role of ECM proteoglycans bgn and fmod in controlling the fate of tendon stem/progenitor cells (TSPC). In this model Bgn and Fmod bind to growth factors such as BMP. This growth factor binding is lost when bgn or fmod is depleted and can affect the differentiation fate of TSPC by stimulating the BMP signalling pathway. In this model, the increased BMP activity causes TSPC to differentiate into osteoblasts and form bone. The normal ECM-rich niche controls this BMP activity so that TSPC can differentiate into tenocytes that form tendon. Forced treadmill exercise can either increase or decrease the differentiation of TSPC towards bone or tendon in a mechanism depending on the exercise regime.
Paper: Biglycan (Bgn) and fibromodulin (Fmod) in ectopic ossification of tendon induced by exercise and in rotarod performance. T. Kilts, et al. Scand J Med Sci Sports. ;19(4):536-546. PMC2741003, Fig. 6
Pathway figure: Proposed model showing the role of ECM proteoglycans bgn and fmod in controlling the fate of tendon stem/progenitor cells (TSPC)
